Receptor: IL1R2
Organism: Homo sapiens
Protein name: Interleukin-1 receptor type 2

Ligands in cell-cell communication lists:
IL1A (Interleukin-1 alpha): listed by Baccin 2019 (via LIANA), CellChatDB (via LIANA), CellChatDB v2, CellTalkDB, Cellinker (via LIANA), ConnectomeDB2025, EMBRACE (via LIANA), LRdb, NicheNet v1, NicheNet v2, OmniPath ligrecextra, Pavlicev 2017, Qiao 2014, Ramilowski 2015, Raredon 2019, connectomeDB2020, iTALK; IL1 signalling; secreted signaling; KEGG: hsa04060; secreted ligand; literature supported; stimulation; cytokine; Interleukins; PMID 7878046, 25241761, 16971486, 9862719, 23395675, 1833184
IL1B (Interleukin-1 beta): listed by Baccin 2019 (via LIANA), CellChatDB (via LIANA), CellChatDB v2, CellTalkDB, Cellinker (via LIANA), ConnectomeDB2025, EMBRACE (via LIANA), HPMR (via LIANA), LRdb, NicheNet v1, NicheNet v2, OmniPath ligrecextra, Pavlicev 2017, Qiao 2014, Ramilowski 2015, connectomeDB2020, iTALK; IL1 signalling; secreted signaling; KEGG: hsa04060; secreted ligand; literature supported; inhibition; cytokine; PMID 8332913, 7878046, 20802483, 1833184
IL1RN (Interleukin-1 receptor antagonist protein): listed by Baccin 2019 (via LIANA), CellTalkDB, Cellinker (via LIANA), ConnectomeDB2025, EMBRACE (via LIANA), ICELLNET (via LIANA), ICELLNET v2, LRdb, NicheNet v1, NicheNet v2, OmniPath ligrecextra, Pavlicev 2017, Ramilowski 2015, Raredon 2019, connectomeDB2020, iTALK; Cytokine: IL1 family; secreted ligand; literature supported; stimulation; cytokine; Interleukins; PMID 20959797, 24332029, 1834644, 7878046, 1833184
ADAM17 (Disintegrin and metalloproteinase domain-containing protein 17): listed by ConnectomeDB2025, NicheNet v1; inferred from the human pair; predicted; PMID 22575642